Curated chemical-gene interactions, Comparative Toxicogenomics Database
Organism: organism not stated

The compound results in decreased activity of protein:
- GNAS (PMID 19654912)

Compound: 4,4,',4'',4'''-(carbonylbis(imino-5,1,3-benzenetriylbis(carbonylimino)))tetrakis(benzene-1,3-disulfonate) (MeSH C110258)
